Curated chemical-gene interactions, Comparative Toxicogenomics Database
Organism: Macaca mulatta

Interactions in context:
- the compound inhibits the reaction [[CGA protein co-treated with FSHB protein co-treated with Rosiglitazone] results in increased expression of NR1H3 mRNA] (PMID 20926582)

Compound: 2-chloro-5-nitrobenzanilide (MeSH C457499)
